Possible Homo sapiens genes, matched automatically to the figure's text: WWC1, AMOT, NF2, AJUBA, SRC, FAT1, FRMD6, TAOK1, MST1, SAV1, LATS1, MOB1A, PDK1, RHO
Possible Mus musculus genes, matched automatically to the figure's text: Wwc1, Amot, Nf2, Ajuba, Src, Fat1, Frmd6, Taok1, Mst1, Sav1, Lats1, Mob1a, ras, Pdk1, Rho

Caption: Hippo Pathway Regulation. A variety of mechanisms stimulate or inhibit core Hippo kinases including adherens and tight junctions, focal adhesions complexes, growth factor receptor tyrosine kinase (RTK) and G protein coupled receptors (GPCRs), and the actin cytoskeleton, as well as proto-cadherins of the FAT family. Solid arrows indicate evidence of direct interaction. Broken arrows indicate evidence of indirect or multistep interactions not detailed in this figure. Please see the text for further detail.
Paper: Genomic Hippo Pathway Alterations and Persistent YAP/TAZ Activation: New Hallmarks in Head and Neck Cancer. Farhoud Faraji, et al. Cells. 2022 Apr;11(8):1370. PMC9028246, F2
Pathway figure: Genomic Hippo Pathway Alterations and Persistent YAP/TAZ Activation: New Hallmarks in Head and Neck Cancer
